MNXR178162: Malate dehydrogenase (acceptor)

Reaction: (S)-malate + Acceptor = a reduced two electron carrier + oxaloacetate
Not balanced or not checked.
EC numbers: 1.1.99.16 (Transferred entry: 1.1.5.4)

The same reaction in each source database:
- ModelSEED rxn27977 (Malate dehydrogenase (acceptor); MALATE-DEHYDROGENASE-(ACCEPTOR)-RXN.c): L-Malate + Acceptor = Oxaloacetate + Donor-H2
